EC 2.1.2.3: phosphoribosylaminoimidazolecarboxamide formyltransferase (BRENDA) (part 3 of 4)
Reaction: 10-formyltetrahydrofolate + 5-amino-1-(5-phospho-D-ribosyl)imidazole-4-carboxamide = tetrahydrofolate + 5-formamido-1-(5-phospho-D-ribosyl)imidazole-4-carboxamide

Baggott, J.E.; Tamura, T. Evidence for the hypothesis that 10-formyldihydrofolate is the in vivo substrate for aminoimidazolecarboxamide ribotide transformylase (2010), Exp. Biol. Med. (Maywood), 235, 271-277.
Organisms: Homo sapiens, Rattus norvegicus
Natural substrates and products: 10-formyl-7,8-dihydrofolate + 5-amino-1-(5-phospho-D-ribosyl)imidazole-4-carboxamide <=> dihydrofolate + 5-formamido-1-(5-phospho-D-ribosyl)imidazole-4-carboxamide (10-formyl-7,8-dihydrofolate is the in vivo substrate for AICAR transformylase) [Homo sapiens, Rattus norvegicus]; 10-formyl-7,8-dihydrofolate, not 10-formyl-5,6,7,8-tetrahydrofolate, is the predominant in vivo substrate for mammalian aminoimidazolecarboxamide ribotide transformylase. Bioactivity of the unnatural isomer [6R]-5-formyltetrahydrofolate is in vivo converted to 10-formyl-7,8-dihydrofolate and serves thus as a substrate [Homo sapiens, Rattus norvegicus]
Substrates and products: 10-formyl-7,8-dihydrofolate + 5-amino-1-(5-phospho-D-ribosyl)imidazole-4-carboxamide <=> dihydrofolate + 5-formamido-1-(5-phospho-D-ribosyl)imidazole-4-carboxamide (10-formyl-7,8-dihydrofolate is kinetically preferred over 10-formyl-5,6,7,8-tetrahydrofolate by AICAR transformylas) [Homo sapiens, Rattus norvegicus]; 10-formyltetrahydrofolate + 5-amino-1-(5-phospho-D-ribosyl)imidazole-4-carboxamide <=> tetrahydrofolate + 5-formamido-1-(5-phospho-D-ribosyl)imidazole-4-carboxamide [Homo sapiens, Rattus norvegicus]
Cofactors: N10-formyl-7,8-dihydrofolate (kinetically preferred over 10-formyl-5,6,7,8-tetrahydrofolate by AICAR transformylase) [Homo sapiens, Rattus norvegicus]
Inhibitors (-): methotrexate, MTX, cannot directly inhibit AICAR transformylase, but blocks the AICAR transformylase process in patients with rheumatoid arthritis [Homo sapiens]
KM: 10-formyl-7,8-dihydrofolate has an about 5fold kinetic advantage, Vm/Km, over 10-formyl-5,6,7,8-tetrahydrofolate for AICAR transformylases in human leukemia cells and for human recombinant AICAR transformylase [Homo sapiens]; 10-formyl-7,8-dihydrofolate has an about 5fold kinetic advantage, Vm/Km, over 10-formyl-5,6,7,8-tetrahydrofolate for AICAR transformylases in rat bone marrow cells [Rattus norvegicus]
Function: metabolism (aminoimidazolecarboxamide ribotide transformylase is involved in the de novo purine nucleotide biosynthesis) [Rattus norvegicus]; metabolism (aminoimidazolecarboxamide ribotide transformylase is involved in the de novo purine nucleotide biosynthesis. No enzyme complex that generates 10-formyl-5,6,7,8-tetrahydrofolate and immediately channels or furnishes it to AICAR transformylase is needed because the first oxidation product of 10-formyl-5,6,7,8-tetrahydrofolate is 10-formyl-7,8-dihydrofolate that is utilized by this transformylase) [Homo sapiens]; structure and active site of AICAR transformylase are not consistent with other enzymes that utilize 10-formyl-5,6,7,8-tetrahydrofolate. Methotrexate blockage of the AICAR transformylase process in patients with rheumatoid arthritis suggests that dihydrofolate reductase is involved and is consistent with dihydrofolate and 10-formyl-7,8-dihydrofolate being the product and substrate for AICAR transformylase [Homo sapiens, Rattus norvegicus]; physiological function (10-formyl-7,8-dihydrofolate, not 10-formyl-5,6,7,8-tetrahydrofolate, is the predominant in vivo substrate for mammalian aminoimidazolecarboxamide ribotide transformylase, an enzyme in purine nucleotide biosynthesis de novo, which introduces C2 into the purine ring) [Homo sapiens, Rattus norvegicus]
Localisation: cytoplasm (AICAR transformylase does not form clusters) [Homo sapiens]
Source tissue: bone marrow cell [Rattus norvegicus]; carcinoma cell [Homo sapiens]; leukemia cell [Homo sapiens]
Names used: AICAR transformylase [Homo sapiens, Rattus norvegicus]; aminoimidazolecarboxamide ribotide transformylase [Homo sapiens, Rattus norvegicus]

Le Nours, J.; Bulloch, E.M.; Zhang, Z.; Greenwood, D.R.; Middleditch, M.J.; Dickson, J.M.; Baker, E.N. Structural analyses of a purine biosynthetic enzyme from Mycobacterium tuberculosis reveal a novel bound nucleotide (2011), J. Biol. Chem., 286, 40706-40716.
Organisms: Mycobacterium tuberculosis, Mycobacterium tuberculosis H37Rv
Protein: gene Rv0957 [Mycobacterium tuberculosis, Mycobacterium tuberculosis H37Rv]
Inhibitors (-): an adventitiously active site-bound nucleotide, found in the crystal structures, is identified by NMR and mass spectral analysis as a novel 5-formyl derivative of an earlier intermediate in the biosynthetic pathway 4-carboxy-5-aminoimidazole ribonucleotide. The nucleotide is a cyclohydrolase inhibitor. Binding structure analysis, structure modeling, overview [Mycobacterium tuberculosis]
Function: the enzyme is part of the the bifunctional enzyme 5-aminoimidazole-4-carboxamide ribonucleotide transformylase/inosine monophosphate cyclohydrolase, ATIC, or PurH [Mycobacterium tuberculosis]
Subunits: the protein is folded into two domains, the N-terminal domain, residues 1-212, containing the cyclohydrolase active site and the C-terminal domain, residues 222-523, containing the formyltransferase active site, structure modeling, overview [Mycobacterium tuberculosis]
Crystal structure: purified recombinant His-tagged enzyme free or in complex with substrate 5-aminoimidazole-4-carboxamide ribonucleotide, both with adventitiously active site-bound nucleotide inhibitor of the cyclohydrolase activity, X-ray diffraction structure determination and analysis at 2.5 A and 2.2 A resolution, respectively [Mycobacterium tuberculosis]
Cloning: expression of N-terminally His6-tagged MtbATIC in Escherichia coli strain BL21(DE3) [Mycobacterium tuberculosis]
Purification: recombinant N-terminally His6-tagged MtbATIC in Escherichia coli strain BL21(DE3) by nickel affinity chromatography [Mycobacterium tuberculosis]
Names used: 5-aminoimidazole-4-carboxamide ribonucleotide transformylase [Mycobacterium tuberculosis]; 5-aminoimidazole-4-carboxamide ribonucleotide transformylase/inosine monophosphate cyclohydrolase [Mycobacterium tuberculosis]; AICAR formyltransferase [Mycobacterium tuberculosis]; ATIC [Mycobacterium tuberculosis]; PurH [Mycobacterium tuberculosis]

Liu, Y.; Zhang, C.; Zhang, H.; Li, M.; Yuan, J.; Zhang, Y.; Zhou, J.; Guo, H.; Zhao, L.; Du, Y.; Wang, L.; Ren, L. Synthesis and antitumor activity of a novel series of 6-substituted pyrrolo[2,3-d]pyrimidines as potential nonclassical antifolates targeting both thymidylate and purine nucleotide biosynthesis (2015), Eur. J. Med. Chem., 93, 142-155.
Organisms: Homo sapiens
Inhibitors (-): 1-[2-(2-amino-4-oxo-4,7-dihydro-3H-pyrrolo[2,3-d]pyrimidin-6-yl)-acetyl]-piperidine-4-carboxylic acid (pyridin-3-ylmethyl)-amide; 2-(2-amino-4-oxo-4,7-dihydro-3H-pyrrolo[2,3-d]pyrimidin-6-yl)-N-[[(pyridin-3-ylmethyl)-carbamoyl]-methyl]-acetamide; 3-[2-(2-amino-4-oxo-4,7-dihydro-3H-pyrrolo[2,3-d]pyrimidin-6-yl)-acetylamino]-N-pyridin-3-ylmethyl-propionamide; 4-([2-(2-amino-4-oxo-4,7-dihydro-3H-pyrrolo[2,3-d]pyrimidin-6-yl)-acetylamino]-methyl)-N-pyridin-3-ylmethyl-benzamide (inhibition of thymidylate synthase, as well as glycinamide ribonucleotide formyltransferase and ribonucleotide formyltransferase. Growth inhibition of 4-([2-(2-amino-4-oxo-4,7-dihydro-3H-pyrrolo[2,3-d]pyrimidin-6-yl)-acetylamino]-methyl)-N-pyridin-3-ylmethyl-benzamide toward KB cells results in cytotoxicity and G1/G2-phase accumulation, and is partially protected by excess thymidine and adenosine, but is completely reversed in the combination of thymidine and adenosine); 4-[2-(2-amino-4-oxo-4,7-dihydro-3H-pyrrolo[2,3-d]pyrimidin-6-yl)-acetylamino]-cyclohexanecarboxylic acid (pyridin-3-ylmethyl)-amide; 4-[2-(2-amino-4-oxo-4,7-dihydro-3H-pyrrolo[2,3-d]pyrimidin-6-yl)-acetylamino]-N-pyridin-3-ylmethyl-benzamide; 4-[2-(2-amino-4-oxo-4,7-dihydro-3H-pyrrolo[2,3-d]pyrimidin-6-yl)-acetylamino]-N-pyridin-3-ylmethyl-butyramide; 5-[2-(2-amino-4-oxo-4,7-dihydro-3H-pyrrolo[2,3-d]pyrimidin-6-yl)-acetylamino]-pentanoic acid (pyridin-3-ylmethyl)-amide; 6-[2-(2-amino-4-oxo-4,7-dihydro-3H-pyrrolo[2,3-d]pyrimidin-6-yl)-acetylamino]-hexanoic acid (pyridin-3-ylmethyl)-amide; synthesis and antitumor activity of a series of 6-substituted pyrrolo[2,3-d]pyrimidines as potential nonclassical antifolates targeting both thymidylate and purine nucleotide biosynthesis, docking study and molecular modeling using the enzyme's crystal structure in complex with compound BW2315, PDB ID 1PL0. Growth inhibition of human cancer cells by the inhibitors, IC50 values, overview
Source tissue: A-549 cell; Hep-G2 cell; KB cell
Names used: AICA ribonucleotide formyltransferase; AICARFTase

Mitchell-Ryan, S.; Wang, Y.; Raghavan, S.; Ravindra, M.P.; Hales, E.; Orr, S.; Cherian, C.; Hou, Z.; Matherly, L.H.; Gangjee, A. Discovery of 5-substituted pyrrolo[2,3-d]pyrimidine antifolates as dual-acting inhibitors of glycinamide ribonucleotide formyltransferase and 5-aminoimidazole-4-carboxamide ribonucleotide formyltransferase in de novo purine nucleotide biosynthesis: Implications of inhibiting 5-aminoimidazole-4-carboxamide ribonucleotide formyltransferase to AMPK activation and anti-tumor activity (2013), J. Med. Chem., 56, 10016-10032.
Organisms: Homo sapiens
Inhibitors (-): (S)-2-(4-((2-amino-4-oxo-4,7-dihydro-3H-pyrrolo[2,3-d]pyrimidin-5-yl)methyl)benzamido)pentanedioic acid; (S)-2-(4-(2-(2-amino-4-oxo-4,7-dihydro-3H-pyrrolo[2,3-d]pyrimidin-5-yl)ethyl)benzamido)pentanedioic acid; (S)-2-(4-(3-(2-amino-4-oxo-4,7-dihydro-3H-pyrrolo[2,3-d]pyrimidin-5-yl)propyl)benzamido)pentanedioic acid; (S)-2-(4-(4-(2-amino-4-oxo-4,7-dihydro-3H-pyrrolo[2,3-d]pyrimidin-5-yl)butyl)benzamido)pentanedioic acid; (S)-2-(4-(5-(2-amino-4-oxo-4,7-dihydro-3H-pyrrolo[2,3-d]pyrimidin-5-yl)pentyl)benzamido)pentanedioic acid; (S)-2-(4-(6-(2-amino-4-oxo-4,7-dihydro-3H-pyrrolo[2,3-d]pyrimidin-5-yl)hexyl)benzamido)pentanedioic acid; synthesis of 5-substituted pyrrolo[2,3-d]pyrimidine antifolate inhibitors that acts as a dual inhibitor of GARFTase, EC 2.1.2.2, and AICARFTase principal mechanism of action, overview. 8, with a 4-carbon bridge, is the most active analog and potently inhibits proliferation of folate receptor alpha-expressing Chinese hamster ovary and KB human tumor cells. Molecular modeling and docking studies, overview
Source tissue: KB cell
Names used: AICA ribonucleotide formyltransferase; AICARFTase

Wang, Y.; Mitchell-Ryan, S.; Raghavan, S.; George, C.; Orr, S.; Hou, Z.; Matherly, L.H.; Gangjee, A. Novel 5-substituted pyrrolo[2,3-d]pyrimidines as dual inhibitors of glycinamide ribonucleotide formyltransferase and 5-aminoimidazole-4-carboxamide ribonucleotide formyltransferase and as potential antitumor agents (2015), J. Med. Chem., 58, 1479-1493.
Organisms: Homo sapiens
Protein: ATIC (P31939)
Inhibitors (-): (S)-2-(5-(3-(2-amino-4-oxo-4,7-dihydro-3H-pyrrolo[2,3-d]-pyrimidin-5-yl)propyl)thiophene-2-carboxamido)pentanedioic acid (inhibits de novo purine nucleotide rather than thymidylate biosynthesis via inhibition of both glycinamide ribonucleotide formyltransferase and 5-aminoimidazole-4-carboxamide ribonucleotide formyltransferase); (S)-2-(5-(4-(2-amino-4-oxo-4,7-dihydro-3H-pyrrolo[2,3-d]-pyrimidin-5-yl)butyl)thiophene-2-carboxamido)pentanedioic acid (inhibits de novo purine nucleotide rather than thymidylate biosynthesis via inhibition of both glycinamide ribonucleotide formyltransferase and 5-aminoimidazole-4-carboxamide ribonucleotide formyltransferase); design and synthesis of a series of 5-substituted thiopheneyl pyrrolo[2,3-d]pyrimidines with varying chain lengths (n = 1-6). The compounds show dual inhibition of both glycinamide ribonucleotide formyltransferase and 5-aminoimidazole-4-carboxamide ribonucleotide formyltransferase, analysis of the unique structure-activity relationship for transport and dual target inhibition, molecular modeling and computational studies using crystal structure of human AICARFTase at 2.55 A resolution, PDB ID 1P4R, overview. No inhibition by N-[4-[3-(2-amino-4-oxo-4,7-dihydro-3H-pyrrolo[2,3-d]pyrimidin-6-yl)propyl]benzoyl]-L-glutamic acid, N-[4-[3-(2-amino-4-oxo-4,7-dihydro-3H-pyrrolo[2,3-d]pyrimidin-6-yl)propyl]benzoyl]-L-glutamic acid, N-([5-[3-(2-amino-4-oxo-4,7-dihydro-3H-pyrrolo[2,3-d]pyrimidin-6-yl)propyl]thiophen-2-yl]carbonyl)-L-glutamic acid, N-([5-[4-(2-amino-4-oxo-4,7-dihydro-3H-pyrrolo[2,3-d]pyrimidin-6-yl)butyl]thiophen-2-yl]carbonyl)-L-glutamic acid, and (S)-2-(5-(5-(2-amino-4-oxo-4,7-dihydro-3H-pyrrolo[2,3-d]-pyrimidin-5-yl)pentyl)thiophene-2-carboxamido)pentanedioic acid; N-[(S)-(4-([(2-amino-4-hydroxy-quinazolin-6-yl)dihydroxy-lambda-4-sulfanyl]amino)phenyl)-hydroxymethyl]-L-glutamic acid (binding structure, docking study and crystal structure analysis); N-[4-[3-(2-amino-4-oxo-4,7-dihydro-3H-pyrrolo[2,3-d]pyrimidin-6-yl)propyl]benzoyl]-L-glutamic acid (inhibits de novo purine nucleotide rather than thymidylate biosynthesis via inhibition of both glycinamide ribonucleotide formyltransferase and 5-aminoimidazole-4-carboxamide ribonucleotide formyltransferase); N-[4-[4-(2-amino-4-oxo-4,7-dihydro-3H-pyrrolo[2,3-d]pyrimidin-6-yl)butyl]benzoyl]-L-glutamic acid (inhibits de novo purine nucleotide rather than thymidylate biosynthesis via inhibition of both glycinamide ribonucleotide formyltransferase and 5-aminoimidazole-4-carboxamide ribonucleotide formyltransferase); pemetrexed (the enzyme is a pharmacologically important target of anticancer drug pemetrexed, an antifolate inhibitor)
Function: malfunction (inhibition of the enzyme results in depletion of purine nucleotides); physiological function (the enzyme is involved in purine nucleotide biosynthesis)
Source tissue: KB cell
Crystal structure: crystal structure analysis of human enzyme complexed with the sulfamido-bridged N-[(S)-(4-([(2-amino-4-hydroxy-quinazolin-6-yl)dihydroxy-lambda-4-sulfanyl]amino)phenyl)-hydroxymethyl]-L-glutamic acid at 2.55 A resolution, PDB ID 1P4R
Names used: 5-aminoimidazole-4-carboxamide ribonucleotide formyltransferase; AICA ribonucleotide formyltransferase; AICARFTase; ZMP formyltransferase

Boutchueng-Djidjou, M.; Collard-Simard, G.; Fortier, S.; Hebert, S.S.; Kelly, I.; Landry, C.R.; Faure, R.L. The last enzyme of the de novo purine synthesis pathway 5-aminoimidazole-4-carboxamide ribonucleotide formyltransferase/IMP cyclohydrolase (ATIC) plays a central role in insulin signaling and the Golgi/endosomes protein network (2015), Mol. Cell. Proteomics, 14, 1079-1092.
Organisms: Homo sapiens, Rattus norvegicus
Protein: ATIC (P31939) [Homo sapiens]; Atic (Q6IN16) [Rattus norvegicus]
Natural substrates and products: 10-formyltetrahydrofolate + 5-amino-1-(5-phospho-D-ribosyl)imidazole-4-carboxamide -> tetrahydrofolate + 5-formamido-1-(5-phospho-D-ribosyl)imidazole-4-carboxamide [Homo sapiens, Rattus norvegicus]; the enzyme forms a complex with its substrate via the phosphate-binding pocket of the IMP cyclohydrolase (IMPCH) domain (residues 1-599) [Homo sapiens, Rattus norvegicus]
Cofactors: 10-formyltetrahydrofolate [Homo sapiens, Rattus norvegicus]
Function: malfunction (insulin stimulation and enzyme ATIC knockdown readily increase the level of AMP-activated protein kinase-Thr172 phosphorylation in insulin receptor complexes. Enzyme ATIC, protein-tyrosine phosphatase-like A domain-containing protein 1, and AMP-activated protein kinase knockdown affects insulin receptor internalization in HEK-293 cells) [Homo sapiens]; malfunction (insulin stimulation and enzyme ATIC knockdown readily increase the level of AMPK-Thr172 phosphorylation in insulin receptor complexes) [Rattus norvegicus]; metabolism (last and rate-limiting enzyme of the de novo purine synthesis pathway) [Homo sapiens, Rattus norvegicus]; 5-amino-1-(5-phospho-D-ribosyl)imidazole-4-carboxamide is a is a potent allosteric AMPK activator [Homo sapiens]; 5-amino-1-(5-phospho-D-ribosyl)imidazole-4-carboxamide is a is a potent allosteric AMPK activator. Insulin receptor autophosphorylation in isolated endosomes incubated in the presence of purified enzyme ATIC [Rattus norvegicus]; physiological function (the enzyme 5-aminoimidazole-4-carboxamide ribonucleotide formyltransferase/IMP cyclohydrolase plays a central role in insulin signaling and the Golgi/endosomes protein network, compartmentalization in vivo of involved enzymes in response to insulin, kinetics of the localization, overview) [Homo sapiens, Rattus norvegicus]
Localisation: endosome (the enzyme later accumulates in the Golgi/endosome network) [Homo sapiens, Rattus norvegicus]; Golgi apparatus (the enzyme later accumulates in the Golgi/endosome network) [Homo sapiens, Rattus norvegicus]
Source tissue: HEK-293 cell [Homo sapiens]; liver [Rattus norvegicus]
Names used: 5-aminoimidazole-4-carboxamide ribonucleotide formyltransferase/IMP cyclohydrolase [Homo sapiens, Rattus norvegicus]; ATIC [Homo sapiens, Rattus norvegicus]; Bifunctional purine biosynthesis protein [Homo sapiens, Rattus norvegicus]; PurH [Homo sapiens, Rattus norvegicus]

Pastore, S.; Stocco, G.; Moressa, V.; Zandona, L.; Favretto, D.; Malusa, N.; Decorti, G.; Lepore, L.; Ventura, A. 5-Aminoimidazole-4-carboxamide ribonucleotide-transformylase and inosine-triphosphate-pyrophosphatase genes variants predict remission rate during methotrexate therapy in patients with juvenile idiopathic arthritis (2015), Rheumatol. Int., 35, 619-627.
Organisms: Homo sapiens
Protein: ATIC (P31939)
Function: malfunction (the ATIC rs2372536 GG enzyme genotype is associated with improved clinical remission in juvenile idiopathic arthritis during methotrexate therapy, only one of the ATIC single nucleotide polymorphisms show any trend toward methotrexate response in an independent cohort of North American juvenile idiopathic arthritis children)
Cloning: gene ATIC, genotyping of single nucleotide polymorphisms
Application: diagnostics (enzyme variants are used to predict methotrexate response in juvenile idiopathic arthritis, overview)
Names used: 5-aminoimidazole-4-carboxamide ribonucleotide-transformylase; ATIC; Bifunctional purine biosynthesis protein; PurH

Witkowska, D.; Cox, H.L.; Hall, T.C.; Wildsmith, G.C.; Machin, D.C.; Webb, M.E. Analysis of substrate binding in individual active sites of bifunctional human ATIC (2018), Biochim. Biophys. Acta, 1866, 254-263 .
Organisms: Homo sapiens
Natural substrates and products: 10-formyltetrahydrofolate + 5-amino-1-(5-phospho-D-ribosyl)imidazole-4-carboxamide -> tetrahydrofolate + 5-formamido-1-(5-phospho-D-ribosyl)imidazole-4-carboxamide
Names used: AICAR transformylase; AICARFT; ATIC (bifunctional enzyme with aminoimidazolecarboxamide ribonucleotide formyl transferase and inosine monophosphate cyclohydrolase activities)

Davis, B.W.; Aumiller, W.M.; Hashemian, N.; An, S.; Armaou, A.; Keating, C.D. Colocalization and sequential enzyme activity in aqueous biphasic systems experiments and modeling (2015), Biophys. J., 109, 2182-2194 .
Organisms: Homo sapiens
Natural substrates and products: 10-formyltetrahydrofolate + 5-amino-1-(5-phospho-D-ribosyl)imidazole-4-carboxamide <=> tetrahydrofolate + 5-formamido-1-(5-phospho-D-ribosyl)imidazole-4-carboxamide
KM: 0.01 mM for 5-amino-1-(5-phospho-D-ribosyl)imidazole-4-carboxamide (66 mM Tris, pH 7.4, 50 mM KCl, temperature not specified in the publication); 0.016 mM for 5-amino-1-(5-phospho-D-ribosyl)imidazole-4-carboxamide (dextran-rich phase, at pH 7.4, temperature not specified in the publication); 0.0168 mM for 5-amino-1-(5-phospho-D-ribosyl)imidazole-4-carboxamide (33 mM Tris, pH 7.4, 25 mM KCl, temperature not specified in the publication); 0.019 mM for 5-amino-1-(5-phospho-D-ribosyl)imidazole-4-carboxamide (PEG-rich phase, at pH 7.4, temperature not specified in the publication)
kcat: 2.9 s-1 for 5-amino-1-(5-phospho-D-ribosyl)imidazole-4-carboxamide (66 mM Tris, pH 7.4, 50 mM KCl, temperature not specified in the publication); 6.5 s-1 for 5-amino-1-(5-phospho-D-ribosyl)imidazole-4-carboxamide (PEG-rich phase, at pH 7.4, temperature not specified in the publication); 7 s-1 for 5-amino-1-(5-phospho-D-ribosyl)imidazole-4-carboxamide (dextran-rich phase, at pH 7.4, temperature not specified in the publication)
Cloning: expressed in Escherichia coli BL21(DE3) cells
Names used: 5-aminoimidazole-4-carboxamide ribonucleotide transformylase/inosine monophosphate cyclohydrolase; AICAR transformylase; AICARTfase; ATIC (bifunctional enzyme showing 5-aminoimidazole-4-carboxamide ribonucleotide transformylase and inosine monophosphate cyclohydrolase activities)

Liu, Y.; Li, M.; Zhang, H.; Yuan, J.; Zhang, C.; Zhang, K.; Guo, H.; Zhao, L.; Du, Y.; Wang, L.; Ren, L. Design, synthesis and biological evaluation of 6-substituted pyrrolo[2,3-d]pyrimidines as dual inhibitors of TS and AICARFTase and as potential antitumor agents (2016), Eur. J. Med. Chem., 115, 245-256 .
Organisms: Homo sapiens
Natural substrates and products: 10-formyltetrahydrofolate + 5-amino-1-(5-phospho-D-ribosyl)imidazole-4-carboxamide -> tetrahydrofolate + 5-formamido-1-(5-phospho-D-ribosyl)imidazole-4-carboxamide
Inhibitors (-): (S)-2-[2-[2-(2-amino-4-oxo-4,7-dihydro-3H-pyrrolo[2,3-d]pyrimidin-6-yl)-ethylsulfanyl]-acetylamino]-pentanedioic acid; (S)-2-[3-[2-(2-amino-4-oxo-4,7-dihydro-3H-pyrrolo[2,3-d]pyrimidin-6-yl)-ethylsulfanyl]-propionylamino]-pentanedioic acid; 2-[2-(2-amino-4-oxo-4,7-dihydro-3H-pyrrolo[2,3-d]pyrimidin-6-yl)-ethylsulfanyl]-N-pyridin-2-ylmethyl-acetamide; 2-[2-(2-amino-4-oxo-4,7-dihydro-3H-pyrrolo[2,3-d]pyrimidin-6-yl)-ethylsulfanyl]-N-pyridin-3-ylmethyl-acetamide; 2-[2-(2-amino-4-oxo-4,7-dihydro-3H-pyrrolo[2,3-d]pyrimidin-6-yl)-ethylsulfanyl]-N-pyridin-4-ylmethyl-acetamide; 3-[2-(2-amino-4-oxo-4,7-dihydro-3H-pyrrolo[2,3-d]pyrimidin-6-yl)-ethylsulfanyl]-N-pyridin-2-ylmethyl-propionamide; 3-[2-(2-amino-4-oxo-4,7-dihydro-3H-pyrrolo[2,3-d]pyrimidin-6-yl)-ethylsulfanyl]-N-pyridin-3-ylmethyl-propionamide; 3-[2-(2-amino-4-oxo-4,7-dihydro-3H-pyrrolo[2,3-d]pyrimidin-6-yl)-ethylsulfanyl]-N-pyridin-4-ylmethyl-propionamide; 4-8[2-(2-amino-4-oxo-4,4a,7,7a-tetrahydro-3H-pyrrolo[2,3-d]pyrimidin-6-yl)acetamido]methyl]-N-[(pyridin-3-yl)methyl]benzamide; lometrexol; methotrexate; N-(3-[[2-(2-amino-4-oxo-4,4a,7,7a-tetrahydro-3H-pyrrolo[2,3-d]pyrimidin-6-yl)ethyl]sulfanyl]propanoyl)-L-glutamic acid; N-([[2-(2-amino-4-oxo-4,4a,7,7a-tetrahydro-3H-pyrrolo[2,3-d]pyrimidin-6-yl)ethyl]sulfanyl]acetyl)-L-glutamic acid; pemetrexed; pralatrexate
Source tissue: A-549 cell; alveolar carcinoma cell; colonic cancer cell; KB cell; nasopharyngeal carcinoma cell; SW-620 cell
Names used: 5-aminoimidazole-4-carboxamide ribonucleotide formyltransferase; AICARFTase

Xing, R.; Zhang, H.; Yuan, J.; Zhang, K.; Li, L.; Guo, H.; Zhao, L.; Zhang, C.; Li, S.; Gao, T.; Liu, Y.; Wang, L. Novel 6-substituted benzoyl and non-benzoyl straight chain pyrrolo[2,3-d]pyrimidines as potential antitumor agents with multitargeted inhibition of TS, GARFTase and AICARFTase (2017), Eur. J. Med. Chem., 139, 531-541 .
Organisms: Homo sapiens
Natural substrates and products: 10-formyltetrahydrofolate + 5-amino-1-(5-phospho-D-ribosyl)imidazole-4-carboxamide -> tetrahydrofolate + 5-formamido-1-(5-phospho-D-ribosyl)imidazole-4-carboxamide
Inhibitors (-): (S)-2-[2-[2-(2-amino-4-oxo-4,7-dihydro-3H-pyrrolo [2,3-d]pyrimidin-6-yl)-acetylamino]-acetylamino]-pentanedioic acid; (S)-2-[3-[2-(2-amino-4-oxo-4,7-dihydro-3H-pyrrolo [2,3-d]pyrimidin-6-yl)-acetylamino]-propionylamino]-pentanedioic acid; (S)-2-[4-[2-(2-amino-4-oxo-4,7-dihydro-3H-pyrrolo [2,3-d]pyrimidin-6-yl)-acetylamino]-benzoylamino]-pentanedioic acid; (S)-2-[4-[2-(2-amino-4-oxo-4,7-dihydro-3H-pyrrolo [2,3-d]pyrimidin-6-yl)-acetylamino]-butyrylamino]-pentanedioic acid; (S)-2-[5-[2-(2-amino-4-oxo-4,7-dihydro-3H-pyrrolo [2,3-d]pyrimidin-6-yl)-acetylamino]-pentanoylamino]-pentanedioic acid; (S)-2-[6-[2-(2-amino-4-oxo-4,7-dihydro-3H-pyrrolo [2,3-d]pyrimidin-6-yl)-acetylamino]-hexanoylamino]-pentanedioic acid; methotrexate; pemetrexed
Source tissue: breast cancer cell; colonic cancer cell; KB cell; MCF-7 cell; nasopharyngeal carcinoma cell; SW-620 cell
Names used: 5-aminoimidazole-4-carboxamide ribonucleotide formyltransferase; AIRCARFTase

Verma, P.; Kar, B.; Varshney, R.; Roy, P.; Sharma, A. Characterization of AICAR transformylase/IMP cyclohydrolase (ATIC) from Staphylococcus lugdunensis (2017), FEBS J., 284, 4233-4261 .
Organisms: Staphylococcus lugdunensis
Protein: A0A133Q8U5
Natural substrates and products: 10-formyltetrahydrofolate + 5-amino-1-(5-phospho-D-ribosyl)imidazole-4-carboxamide <=> tetrahydrofolate + 5-formamido-1-(5-phospho-D-ribosyl)imidazole-4-carboxamide; tetrahydrofolate + 5-formamido-1-(5-phospho-D-ribosyl)imidazole-4-carboxamide <=> 10-formyltetrahydrofolate + 5-amino-1-(5-phospho-D-ribosyl)imidazole-4-carboxamide
Substrates and products: 10-formyltetrahydrofolate + 5-amino-1-(5-phospho-D-ribosyl)imidazole-4-carboxamide <=> tetrahydrofolate + 5-formamido-1-(5-phospho-D-ribosyl)imidazole-4-carboxamide (the two activities of the bifunctional AICAR transformylase/IMP cyclohydrolase reside on separate domains); tetrahydrofolate + 5-formamido-1-(5-phospho-D-ribosyl)imidazole-4-carboxamide -> 10-formyltetrahydrofolate + 5-amino-1-(5-phospho-D-ribosyl)imidazole-4-carboxamide (the two activities of the bifunctional AICAR transformylase/IMP cyclohydrolase reside on separate domains)
KM: 0.0021 mM for 5-formamido-1-(5-phospho-D-ribosyl)imidazole-4-carboxamide (at pH 7.4, temperature not specified in the publication); 0.03243 mM for 5-amino-1-(5-phospho-D-ribosyl)imidazole-4-carboxamide (at pH 7.4, temperature not specified in the publication); 0.03468 mM for 5-amino-1-(5-phospho-D-ribosyl)imidazole-4-carboxamide (AICAR transformylase activity of domain truncation mutant pET-28c-AICARTF1, pH 7.4, temperature not specified in the publication); 0.13437 mM for 10-formyltetrahydrofolate (AICAR transformylase activity of domain truncation mutant pET-28c-AICARTF1, pH 7.4, temperature not specified in the publication); 0.138 mM for 10-formyltetrahydrofolate (full length bifunctional AICAR transformylase/IMP cyclohydrolase (ATIC), pH 7.4, temperature not specified in the publication); 0.13824 mM for 10-formyltetrahydrofolate (at pH 7.4, temperature not specified in the publication); 0.3243 mM for 5-amino-1-(5-phospho-D-ribosyl)imidazole-4-carboxamide (full length bifunctional AICAR transformylase/IMP cyclohydrolase (ATIC), pH 7.4, temperature not specified in the publication)
Specific activity: 0.0496 µmol/min/mg (crude enzyme, at pH 7.4, temperature not specified in the publication); 0.973 µmol/min/mg (after 19.62fold purification, at pH 7.4, temperature not specified in the publication)
Function: metabolism (the 5-aminoimidazole-4-carboxamide ribonucleotide (AICAR) transformylase/inosine monophosphate (IMP) cyclohydrolase (ATIC) catalyzes final two steps of purine nucleotide de novo biosynthetic pathway. The cell proliferation activity of the enzyme is observed where it promotes proliferation and viability of NIH 3T3 and RIN-5F cells, exhibits in vitro wound healing in NIH 3T3 fibroblast cells, and rescues RIN-5F cells from the cytotoxic effects of palmitic acid and high glucose); physiological function (the bicuntional enzyme ATIC accelerates wound healing of NIH-3T3 fibroblasts by inducing proliferation and migration)
Variants: H256A (inactive); H256A (complete loss of activity, mutation lowers the thermostability); K255A (inactive); K255A (complete loss of activity, mutation lowers the thermostability); K255R (mutation reduces activity by 76%. Mutation increases the Tm by approximately 3°C); N415A (decrease in AICAR transformylase activity as compared with wild-type SlugATIC, indicating it might also play essential role in substrate binding. Increase in the thermostability); N415A (the mutation results in decrease in enzyme activity as compared with wild type enzyme)
Subunits: x * 35000-37000, SDS-PAGE; dimer (2 * 54000, SDS-PAGE, gel filtration and glutaraldehyde cross-linking studies, the purified recombinant enzyme and its truncated domains exist mainly in dimeric form)
Molecular weight: 106000 Da (gel filtration)
pH optimum: 7.8; 7.8 (AICAR transformylase activity of the bifunctional enzyme)
pH range: 6.5-9.5 (pH 6.5: about 50% of maximal activity, pH 9.5: about 50% of maximal activity, AICAR transformylase activity of the bifunctional enzyme); 7-9 (more than 60% activity between pH 7.0 and 9.0)
Temperature optimum: 35 °C; 35 °C (AICAR transformylase activity of the bifunctional enzyme)
Temperature range: 20-50 °C (20°C: about 40% of maximal activity, 50°C: about 40% of maximal activity, AICAR transformylase activity of the bifunctional enzyme); 25-45 °C (more than 60% activity between 25 and 45°C)
pH stability: 5.5 (1 h, enzyme retains 30% of its AICAR transformylase activity); 6-10 (the enzyme retains stable at pH 7.0-10.0 with more than 80% activity remaining after 1 h incubation. The enzyme retains 60% of its activity at pH 6.0, but there is a sharp decline in the enzyme activity thereafter at lower pH); 6 (1 h, enzyme retains 60% of its AICAR transformylase activity); 6.5-10 (1. quite stable over a broad pH range from 6.5 to 10)
Thermal stability: 10-40 °C (the enzyme retains stable at 10-40°C with more than 80% activity remaining after 1 h incubation); 42.1 °C (three transitions at a Tm of 42.1°C, 44.7°C and 46.9°C); 44.7 °C (three transitions at a Tm of 42.1°C, 44.7°C and 46.9°C); 45 °C (10 min, the bifunctional AICAR transformylase/IMP cyclohydrolase (ATIC) is stable at lower temperatures and both the activities start declining after 45°C); 46.9 °C (three transitions at a Tm of 42.1°C, 44.7°C and 46.9°C)
Cloning: expressed in Escherichia coli BL21(DE3) cells
Purification: CM-Sepharose column chromatography, DEAE-Sepharose column chromatography, octyl Sepharose column chromatography, and Superdex S200 gel filtration
Application: drug development (the enzyme is an important drug target)
Names used: AICAR TFase; AICAR transformylase; AICAR transformylase/IMP cyclohydrolase; ATIC; ATIC (bifunctional enzyme showing 5-aminoimidazole-4-carboxamide ribonucleotide transformylase and inosine monophosphate cyclohydrolase activities)

Markandeyan, D.; Kannaiyan, S.; Suresh, S.; Nimmakayala, R.; Ilamurugan, R.; Santhalingam, K.; Paul, B. Virtual screening of phytochemicals for methotrexate like dihydrofolate reductase and aminoimidazole-4-carboxamide ribonucleotide (AICAR) transformylase inhibitory property using Molegro virtual docker (2016), Int. J. Pharm. Pharm. Sci., 8, 83-87 .
Organisms: Homo sapiens
Protein: ATIC (P31939)
Natural substrates and products: 10-formyltetrahydrofolate + 5-amino-1-(5-phospho-D-ribosyl)imidazole-4-carboxamide -> tetrahydrofolate + 5-formamido-1-(5-phospho-D-ribosyl)imidazole-4-carboxamide
Inhibitors (-): calotropin; dicrocin; mauritine A; melianone; methotrexate; uscharidin
Names used: 5-aminoimidazole-4-carboxamide ribonucleotide; AICAR transformylase; ATIC (bifunctional enzyme with 5-aminoimidazole-4-carboxamide ribonucleotide transformylase and inosine monophosphate cyclohydrolase activities)

Riedinger, C.; Mendler, M.; Schlotterer, A.; Fleming, T.; Okun, J.; Hammes, H.P.; Herzig, S.; Nawroth, P.P. High-glucose toxicity is mediated by AICAR-transformylase/IMP cyclohydrolase and mitigated by AMP-activated protein kinase in Caenorhabditis elegans (2018), J. Biol. Chem., 293, 4845-4859 .
Organisms: Caenorhabditis elegans
Protein: atic-1 (Q95QQ4)
Natural substrates and products: 10-formyltetrahydrofolate + 5-amino-1-(5-phospho-D-ribosyl)imidazole-4-carboxamide -> tetrahydrofolate + 5-formamido-1-(5-phospho-D-ribosyl)imidazole-4-carboxamide
Function: metabolism (the enzyme AICAR-transformylase/IMP cyclohydrolase (ATIC) catalyzes the last two steps of purine de novo synthesis. High glucose up-regulates the expression and activity of the enzyme and increases the levels of reactive oxygen species and methylglyoxal-derived advanced glycation end products. Overexpression of the enzyme (atic-1) decreases the lifespan and head motility and increases neuronal damage under both standard and high glucose conditions. Inhibition of atic-1 expression, by RNAi, under high glucose is associated with increased lifespan and head motility and reduced neuronal damage, reactive oxygen species, and methylglyoxal-derived advanced glycation end product accumulation. The enzyme (atic-1) is involved in glucotoxic effects under high glucose conditions, either by blocked atic-1 expression or via induction of 5-aminoimidazole-4-carboxamide ribonucleoside (AICAR) and AMP-activated kinase (AMPK) induction); physiological function (enzyme overexpression decreases the median lifespan from 23.6 to 20.6 days compared with control nematodes under standard conditions)
Expression: up-regulated (high glucose up-regulates the expression and activity of the enzyme and increases the levels of reactive oxygen species and methylglyoxal-derived advanced glycation end products. Overexpression of the enzyme (atic-1) decreases the lifespan and head motility and increases neuronal damage under both standard and high glucose conditions); up-regulated (there is approximately 2.7fold increased enzyme expression at 5 days of high glucose (13 mM) compared with standard conditions (5 mM))
Names used: 5-aminoimidazole-4-carboxamideribonucleotide formyltransferase; AICAR-transformylase; AICAR-transformylase/IMP cyclohydrolase; AICARFT; ATIC (bifunational enzyme with AICAR-transformylase and IMP cyclohydrolase activities); atic-1; C55F2.1